MNXR143113: Glycolipid 1,2-alpha-D-mannosyltransferase (liver)

Reaction: 10 GDP (MNXM1103285) + (alpha-D-Mannosyl)4-beta-D-mannosyl-diacetylchitobiosyldiphosphodolichol, human liver homolog (MNXM147337) = 10 GDP-alpha-D-mannose (MNXM1104188) + (alpha-D-mannosyl)3-beta-D-mannosyl-diacetylchitodiphosphodolichol, human liver homolog (MNXM147646)
Not balanced or not checked.
Compounds:
- GDP (MNXM1103285; chebi:58189), C10H12N5O11P2, charge -3, SMILES NC1=NC2=C(N=CN2[C@@H]2O[C@H](COP(=O)([O-])OP(=O)([O-])[O-])[C@@H](O)[C@H]2O)C(=O)N1
- (alpha-D-Mannosyl)4-beta-D-mannosyl-diacetylchitobiosyldiphosphodolichol, human liver homolog (MNXM147337; biggM:m4mpdol__L)
- GDP-alpha-D-mannose (MNXM1104188; chebi:57527), C16H23N5O16P2, charge -2, SMILES NC1=NC2=C(N=CN2[C@@H]2O[C@H](COP(=O)([O-])OP(=O)([O-])O[C@H]3O[C@H](CO)[C@@H](O)[C@H](O)[C@@H]3O)[C@@H](O)[C@H]2O)C(=O)N1
- (alpha-D-mannosyl)3-beta-D-mannosyl-diacetylchitodiphosphodolichol, human liver homolog (MNXM147646; biggM:m3mpdol__L)

The same reaction in each source database:
- BiGG G12MT2_L (Glycolipid 1,2-alpha-D-mannosyltransferase (liver)): GDP C10H12N5O11P2 + H+ + 0.1 (alpha-D-Mannosyl)4-beta-D-mannosyl-diacetylchitobiosyldiphosphodolichol, human liver homolog = GDP-D-mannose + 0.1 (alpha-D-mannosyl)3-beta-D-mannosyl-diacetylchitodiphosphodolichol, human liver homolog
